Curated chemical-gene interactions, Comparative Toxicogenomics Database
Organism: Mus musculus

Interactions in context:
- [the compound results in increased abundance of Microplastics] which results in increased expression of CRP protein (PMID 40042913)
- [the compound results in increased abundance of Microplastics] which results in increased expression of MUC2 mRNA (PMID 40042913)
- [the compound results in increased abundance of Microplastics] which results in decreased expression of TJP1 mRNA (PMID 40042913)

Effects on cell and tissue processes:
- [the compound results in increased abundance of Microplastics] which affects bile acid metabolic process, in Feces (PMID 40042913)
- [the compound results in increased abundance of Microplastics] which affects bile acid metabolic process, in Liver (PMID 40042913)
- [[the compound results in increased abundance of Microplastics] which affects bile acid metabolic process] which results in decreased abundance of 3,7,12,19-tetrahydroxycholanoic acid, in Liver (PMID 40042913)
- [[the compound results in increased abundance of Microplastics] which affects bile acid metabolic process] which results in decreased abundance of 7-ketolithocholic acid, in Feces (PMID 40042913)
- [[the compound results in increased abundance of Microplastics] which affects bile acid metabolic process] which results in decreased abundance of cholestane-3,7,26-triol, in Feces (PMID 40042913)
- [[the compound results in increased abundance of Microplastics] which affects bile acid metabolic process] which results in decreased abundance of Deoxycholic Acid, in Liver (PMID 40042913)
- [[the compound results in increased abundance of Microplastics] which affects bile acid metabolic process] which results in decreased abundance of norcholic acid, in Feces (PMID 40042913)
- [[the compound results in increased abundance of Microplastics] which affects bile acid metabolic process] which results in decreased abundance of sulfolithocholylglycine, in Liver (PMID 40042913)
- [[the compound results in increased abundance of Microplastics] which affects bile acid metabolic process] which results in increased abundance of obeticholic acid, in Feces (PMID 40042913)
- [the compound results in increased abundance of Microplastics] which affects positive regulation of mucus secretion, in Colon (PMID 40042913)

Compound: Polyethylenes (MeSH D011095)
